NAD(P)H (cpd29416) in ModelSEED biochemistry

Formed in:
- H2O + NAD(P) + IPP <=> (E)-4-hydroxy-3-methylbut 2-en-1-yl diphosphate + NAD(P)H (rxn27478, EC 1.17.1.2)
- H2O + 2,4-Diaminopentanoate + NAD(P) <=> NH3 + H+ + 2-amino-4-ketopentanoate + NAD(P)H (rxn27496, EC 1.4.1.12)
- H2O + NAD(P) + an_aldehyde <=> NAD(P)H + an_acid (rxn27701, EC 1.2.1.5)
- H2O + L-Glutamate + NAD(P) <=> NH3 + 2-Oxoglutarate + NAD(P)H (rxn27885, EC 1.4.1.3)
Consumed in:
- CO2 + 2-Oxoglutarate + NAD(P)H <=> NAD(P) + D-isocitrate (rxn28359)
- O2 + Lathosterol + NAD(P)H <=> H2O + Provitamin D3 + NAD(P) (rxn28881, EC 1.14.21.6)